GABRA6+GABRB3+GABRD
Organism: Homo sapiens
Identifier: complex of O14764_P28472_Q16445

Regulation collected from pathway and interaction resources:
GAD1+SLC32A1 complex acts on GABRA6+GABRB3+GABRD [CellChatDB, CellPhoneDB; PMID 23038269, 34417930]
GAD1+SLC6A1 complex acts on GABRA6+GABRB3+GABRD [CellChatDB, CellPhoneDB; PMID 23038269, 34417930]
GAD1+SLC6A11 complex acts on GABRA6+GABRB3+GABRD [CellChatDB, CellPhoneDB; PMID 23038269, 34417930]
GAD1+SLC6A12 complex acts on GABRA6+GABRB3+GABRD [CellChatDB, CellPhoneDB; PMID 23038269, 34417930]
GAD1+SLC6A13 complex acts on GABRA6+GABRB3+GABRD [CellChatDB, CellPhoneDB; PMID 23038269, 34417930]
GAD1+SLC6A6 complex acts on GABRA6+GABRB3+GABRD [CellChatDB, CellPhoneDB; PMID 23038269, 34417930]
GAD1+SLC6A8 complex acts on GABRA6+GABRB3+GABRD [CellChatDB, CellPhoneDB; PMID 23038269, 34417930]
GAD2+SLC32A1 complex acts on GABRA6+GABRB3+GABRD [CellChatDB, CellPhoneDB; PMID 23038269, 34417930]
GAD2+SLC6A1 complex acts on GABRA6+GABRB3+GABRD [CellChatDB, CellPhoneDB; PMID 23038269, 34417930]
GAD2+SLC6A11 complex acts on GABRA6+GABRB3+GABRD [CellChatDB, CellPhoneDB; PMID 23038269, 34417930]
GAD2+SLC6A12 complex acts on GABRA6+GABRB3+GABRD [CellChatDB, CellPhoneDB; PMID 23038269, 34417930]
GAD2+SLC6A13 complex acts on GABRA6+GABRB3+GABRD [CellChatDB, CellPhoneDB; PMID 23038269, 34417930]
GAD2+SLC6A6 complex acts on GABRA6+GABRB3+GABRD [CellChatDB, CellPhoneDB; PMID 23038269, 34417930]
GAD2+SLC6A8 complex acts on GABRA6+GABRB3+GABRD [CellChatDB, CellPhoneDB; PMID 23038269, 34417930]
CAV3+DAG1+DMD+DTNA+DTNB+LAMA2+NOS1+SGCA+SGCB+SGCD+SGCG+SNTA1+SNTB1+SNTB2+SNTG1+SNTG2 complex activates GABRA6+GABRB3+GABRD [SIGNOR; PMID 22626542]

Intercellular roles and location: cell surface, ion channel, plasma membrane, receptor, transmembrane, transporter